Taurine (cpd00210) in ModelSEED biochemistry

formula C2H7NO3S, charge 0, mass 125.0; SMILES [NH3+]CCS(=O)(=O)[O-]; InChIKey XOAAWQZATWQOTB-UHFFFAOYSA-N

Synonyms: 2-Aminoethanesulfonic acid; 2-aminoethanesulfonate; 2-aminoethanesulfonic acid; 2-ammonioethanesulfonate; 2-azaniumylethane-1-sulfonate; Aminoethylsulfonic acid; aminoetylsulphonic acid; ethylaminesulphonic acid

KEGG C00245; MetaCyc TAURINE; ChEBI 507393; BiGG taur

Formed in:
- H+ + L-Cysteate => CO2 + Taurine (rxn01231, EC 4.1.1.-, 4.1.1.15)
- H2O + NAD + Tauropine <=> NADH + Pyruvate + H+ + Taurine (rxn01232, EC 1.5.1.23)
- Taurocyamine => Taurine (rxn01235)
- H2O + Taurocholate <=> Taurine + Cholate (rxn02015, EC 3.5.1.24)
- H2O + Taurochenodeoxycholate <=> Taurine + Chenodiol (rxn02796, EC 3.5.1.24, 3.5.1.74)
- H2O + Taurodeoxycholate <=> Taurine + Deoxycholate (rxn03095, EC 3.5.1.24)
- H2O [inside] + ATP [inside] + Taurine [outside] => ADP [inside] + Phosphate [inside] + H+ [inside] + Taurine [inside] (rxn05172, EC 3.6.3.36, 3.A.1.17.-)
- Taurine [inside] <=> Taurine [outside] (rxn09286)
- H+ [outside] + Taurine [outside] <=> H+ [inside] + Taurine [inside] (rxn12554)
- H2O + N-tetracosanoyl-taurine <=> Taurine + tetracosanoate (rxn55406)
- H2O + N-(9Z-octadecenoyl)-taurine <=> Taurine + Oleate (rxn55408)
- H2O + H+ + an N-fatty acyl-taurine <=> Carboxylic acid + Taurine (rxn55409)
- H2O + N-docosanoyl-taurine <=> Taurine + Docosanoate (rxn55410)
- H2O + N-(15Z-tetracosenoyl)-taurine <=> Taurine + Nervonic acid (rxn55411)
- H2O + N-tricosanoyl-taurine <=> Taurine + tricosanoate (rxn55412)
- H2O + N-(5Z,8Z,11Z,14Z)-eicosatetraenoyl-taurine <=> Arachidonate + Taurine (rxn55633)
- NADPH + O2 + H+ + Hypotaurine => H2O + NADP + Taurine (rxn57045)
- H2O + Tauroursodeoxycholic acid <=> Taurine + Ursodiol (rxn60224)
Consumed in:
- NADH + H+ + Taurine => H2O + NAD + Hypotaurine (rxn01230, EC 1.8.1.3)
- 2-Oxoglutarate + Taurine <=> L-Glutamate + Sulfoacetaldehyde (rxn01233, EC 2.6.1.55)
- H2O + 2 Cytochrome c3+ + Taurine <=> NH3 + 2 Cytochrome c2+ + Sulfoacetaldehyde (rxn01234, EC 1.4.2.-)
- Taurine + Choloyl-CoA <=> CoA + H+ + Taurocholate (rxn02640, EC 2.3.1.65)
- O2 + 2-Oxoglutarate + Taurine => CO2 + Succinate + Sulfite + Aminoacetaldehyde (rxn03630, EC 1.14.11.17)
- Pyruvate + Taurine <=> L-Alanine + Sulfoacetaldehyde (rxn03924, EC 2.6.1.77)
- O2 + Taurine + FMNH2 => H2O + FMN + Sulfite + Aminoacetaldehyde (rxn05737, EC 1.14.14.5)
- Taurine + (5-L-Glutamyl)-peptide <=> 5-Glutamyl-taurine + Peptide (rxn06025, EC 2.3.2.2)
- H2O + Taurine + A <=> NH3 + Sulfoacetaldehyde + AH2 (rxn07197, EC 1.4.99.2)
- Taurine + Chenodeoxycholoyl-CoA <=> CoA + H+ + Taurochenodeoxycholate (rxn14228, EC 2.3.1.65)
- L-Arginine + Taurine <=> Ornithine + Taurocyamine (rxn14301, EC 2.1.4.1)
- H2O + Taurine + Acceptor <=> NH3 + H+ + Sulfoacetaldehyde + Donor-H2 (rxn27274, EC 1.4.99.2)
- H2O + GTP + Taurine + Acceptor + METHYLENE-THF-GLU-N + tRNA-uridines <=> Phosphate + GDP + 2 H+ + Donor-H2 + tRNA-containing-5-taurinomethyluridine + DIHYDROFOLATE-GLU-N (rxn45371)
- H2O + Taurine + Sulfur-Acceptors <=> NH3 + 2 H+ + Sulfoacetaldehyde + Donor-H2 (rxn49219)
- Taurine + C26-CoA <=> CoA + H+ + an N-fatty acyl-taurine (rxn52886)
- Taurine + Lauroyl-CoA <=> CoA + H+ + N-dodecanoyl-taurine (rxn52888)
- Taurine + Myristoyl-CoA <=> CoA + H+ + N-tetradecanoyl-taurine (rxn52889)
- Palmitoyl-CoA + Taurine <=> CoA + H+ + N-hexadecanoyl-taurine (rxn52890)
- Taurine + strcoa <=> CoA + H+ + N-octadecanoyl-taurine (rxn52891)
- Taurine + Icosanoyl-CoA <=> CoA + H+ + N-eicosanoyl-taurine (rxn52892)
- Taurine + Lignoceroyl-CoA <=> CoA + H+ + N-tetracosanoyl-taurine (rxn52893)
- NADPH + H+ + Taurine => H2O + NADP + Hypotaurine (rxn56792)
- Taurine + Ursodeoxycholoyl-CoA <=> CoA + H+ + Tauroursodeoxycholic acid (rxn58139)